Reaction: NAD+ + threo-2,3-Butanediol <-> NADH + H+ + Acetoin (SABIO-RK)
MetaNetX Reaction: MNXR172876

Cupriavidus necator: (R,R)-butanediol dehydrogenase (EC 1.1.1.4).
  - NAD+ + threo-2,3-Butanediol => Acetoin + H+ + NADH; rate law Michaelis-Menten; pH 9.2, 30 °C; Km(threo-2,3-Butanediol) 0.0222 M, concentration(unknown compound) 7e-05 to 0.0002 mg/ml
  - threo-2,3-Butanediol + NAD+ => NADH + Acetoin + H+; rate law Michaelis-Menten; pH 9.2, 30 °C; Km(NAD+) 0.000145 M, concentration(unknown compound) 7e-05 to 0.0002 mg/ml